MNXR107905: 3-propylmalate glyoxylate-lyase (CoA-pentanoylating)

Reaction: pentanoyl-CoA (MNXM1104372) + H(+) (MNXM1) + glyoxylate (MNXM69) + H2O (WATER) = 3-Propylmalate (MNXM4348) + CoA (MNXM727276)
Mass and charge balanced.
Compounds:
- pentanoyl-CoA (MNXM1104372; chebi:57389), C26H40N7O17P3S, charge -4, SMILES CCCCC(=O)SCCNC(=O)CCNC(=O)[C@H](O)C(C)(C)COP(=O)([O-])OP(=O)([O-])OC[C@H]1O[C@@H](N2C=NC3=C2N=CN=C3N)[C@H](O)[C@@H]1OP(=O)([O-])[O-]
- H(+) (MNXM1; mnx:PROTON), H, charge 1, SMILES [H+]
- glyoxylate (MNXM69; chebi:36655), C2HO3, charge -1, SMILES O=CC(=O)[O-]
- H2O (WATER; mnx:WATER), H2O, charge 0, SMILES [H]O[H]
- 3-Propylmalate (MNXM4348; keggC:C02123), C7H12O5, charge 0, SMILES CCCC(C(=O)O)[C@H](O)C(=O)O
- CoA (MNXM727276; chebi:57287), C21H32N7O16P3S, charge -4, SMILES CC(C)(COP(=O)([O-])OP(=O)([O-])OC[C@H]1O[C@@H](N2C=NC3=C2N=CN=C3N)[C@H](O)[C@@H]1OP(=O)([O-])[O-])[C@@H](O)C(=O)NCCC(=O)NCCS
EC numbers: 2.3.3.12 (3-propylmalate synthase)

The same reaction in each source database:
- KEGG R03040 (3-propylmalate glyoxylate-lyase (CoA-pentanoylating)): 3-Propylmalate + CoA <=> Pentanoyl-CoA + H2O + Glyoxylate
- MetaCyc 3-PROPYLMALATE-SYNTHASE-RXN: pentanoyl-CoA + glyoxylate + H2O = 3-propylmalate + coenzyme A + H+
- Rhea 14457: pentanoyl-CoA + glyoxylate + H2O = 3-propylmalate + CoA + H(+)
- ModelSEED rxn02178 (3-Propylmalate glyoxylate-lyase (CoA-pentanoylating); 3-(n-propyl)-malate synthase; 3-propylmalate glyoxylate-lyase (CoA-pentanoylating); 3-propylmalate synthase; R03040; beta-n-propylmalate synthase; n-propylmalate synthase; pentanoyl-CoA:glyoxylate C-pentanoyltransferase (thioester-hydrolysing, 1-carboxybutyl-forming)): CoA + H+ + 3-Propylmalate = H2O + Glyoxalate + Pentanoyl-CoA
